Causal activity model. Organism: Mus musculus.

1. DNA-binding transcription factor activity, RNA polymerase II-specific, enabled by Hif1a [direct assay: PMID 37558878]
   input: Coxfa4l2 [PMID 37558878]
   occurs in: nucleus (part of dendritic cell) [PMID 15016652]
   part of: negative regulation of reactive oxygen species biosynthetic process [PMID 37558878]
   small-molecule activator (+): (S)-lactate
   indirectly positively regulates (+) step 2 (Coxfa4l2 enzyme inhibitor activity) [direct assay: PMID 37558878]
2. enzyme inhibitor activity, enabled by Coxfa4l2 [direct assay: PMID 22100406]
   input: respiratory chain complex I [PMID 22100406]
   occurs in: mitochondrion (part of dendritic cell) [PMID 22100406]
   part of: negative regulation of reactive oxygen species biosynthetic process [PMID 22100406]
   indirectly negatively regulates (-) step 3 (respiratory chain complex I NADH dehydrogenase (ubiquinone) activity) [direct assay: PMID 22100406]
3. NADH dehydrogenase (ubiquinone) activity, enabled by respiratory chain complex I [direct assay: PMID 22100406]
   occurs in: mitochondrial inner membrane (part of dendritic cell) [PMID 12611891]
   part of: reactive oxygen species biosynthetic process [PMID 22100406]
   indirectly positively regulates (+) step 4 (Xbp1 DNA-binding transcription factor activity, RNA polymerase II-specific) [direct assay: PMID 22100406]
4. DNA-binding transcription factor activity, RNA polymerase II-specific, enabled by Xbp1 [direct assay: PMID 37558878]
   occurs in: nucleus (part of dendritic cell) [PMID 20955178]
   part of: positive regulation of cytokine production involved in inflammatory response [PMID 37558878]
   small-molecule activator (+): lipopolysaccharide

Gene products: Coxfa4l2, Hif1a, Xbp1

Model: Lactate regulates dendritic cell function trhough ROS production inhibition by COXFA4L2. (Mouse)